# copR regulon

Organism: Corynebacterium glutamicum ATCC 13032
Source: Abasy Atlas

Activated targets (9):
- copB (cg3281), cation-transporting ATPase transmembrane protein: strong evidence
- cg3289: strong evidence
- cg3288: strong evidence
- cg3286: strong evidence
- copO (cg3287), multicopper oxidase: strong evidence
- cg3282: strong evidence
- copR (cg3285), two component response regulator: strong evidence
- copS (cg3284), two component sensor kinase: strong evidence
- cg3280, hypothetical protein: weak evidence

Regulator gene: cg3285
